FUT4, fucosyltransferase 4 (alpha (1,3) fucosyltransferase, myeloid-specific) (Homo sapiens)
============================================================

Lipid-related gene in the LIPID MAPS Proteome Database (LMP001866). Gene ID 2526. UniProt P22083.

Synonyms: CD15; ELFT; FCT3A; FUC-TIV; FUTIV; LeX; SSEA-1
Map Location: 11q21
EC Number: 2.4.1.-
Summary: The product of this gene transfers fucose to N-acetyllactosamine polysaccharides to generate fucosylated carbohydrate structures. It catalyzes the synthesis of the non-sialylated antigen, Lewis x (CD15). [provided by RefSeq, Jan 2009]
Function: May catalyze alpha-1,3 glycosidic linkages involved in the expression of Lewis X/SSEA-1 and VIM-2 antigens.
Pathway: Protein modification; protein glycosylation.
Similarity: Belongs to the glycosyltransferase 10 family.
Subcellular Location: Golgi apparatus, Golgi stack membrane; Single-pass type II membrane protein. Note=Membrane-bound form in trans cisternae of Golgi.
KEGG pathways: Glycosphingolipid biosynthesis - lacto and neolacto series; Metabolic pathways; Other types of O-glycan biosynthesis
GO function: alpha-(1->3)-fucosyltransferase activity (TAS); fucosyltransferase activity (TAS)
GO process: carbohydrate metabolic process (TAS); fucosylation (TAS); L-fucose catabolic process (NAS); protein glycosylation (TAS)
GO component: cell periphery (IEA); cell surface (IEA); Golgi apparatus (TAS); integral component of membrane (IEA); membrane (TAS)
Domains: Glycosyl transferase, family 10